# MprA regulon

Organism: Proteus mirabilis HI4320
Source: RegPrecise 3
Regulator type: Transcription factor
Regulation mode: repressor
Size: 2 genes in 1 operons
Method: comparative genomics reconstruction; positions are relative to the first gene's start codon

Regulated operons:
Operon acrA-acrB
  Sites: GATTTTGACTGAAGTTAATTTA at -117 (score 3.8); ATTCATGTATGTTTGTACTATA at -90 (score 5.5); ATTCATCAACTTAATTATTTTT at -58 (score 3.7)
  acrA (PMI0132): acriflavin resistance protein A
  acrB (PMI0131): acriflavin resistance protein B

Biological process: Multidrug resistance
Effector: 2,4-Dinitrophenol; Carbonyl cyanide m-chlorophenylhydrazone
Regulator family: MarR
Regulator locus tag: PMI0407
Regulog: MprA - Enterobacteriales
